hypothetical protein (PA3992)

Organism: Pseudomonas aeruginosa PAO1
Location: Outer Membrane Vesicle
General function: peptidoglycan turnover
Specific function: lytic transglycosylase activity